N,N-diallyl-5-methoxytryptamine
Homo sapiens, Comparative Toxicogenomics Database, MeSH C578955

N,N-diallyl-5-methoxytryptamine results in decreased activity of protein:
- CYP1A2, CYP2B6, CYP2C19, CYP2D6, CYP2E1 (PMID 26599973)

Interactions in context:
- [N,N-diallyl-5-methoxytryptamine results in decreased activity of CYP1A2 protein] which results in decreased metabolism of Phenacetin (PMID 26599973)
- [N,N-diallyl-5-methoxytryptamine results in decreased activity of CYP2B6 protein] which results in decreased metabolism of Bupropion (PMID 26599973)
- [N,N-diallyl-5-methoxytryptamine results in decreased activity of CYP2C19 protein] which results in decreased metabolism of Omeprazole (PMID 26599973)
- [N,N-diallyl-5-methoxytryptamine results in decreased activity of CYP2D6 protein] which results in decreased metabolism of Dextromethorphan (PMID 26599973)
- [N,N-diallyl-5-methoxytryptamine results in decreased activity of CYP2E1 protein] which results in decreased metabolism of Chlorzoxazone (PMID 26599973)

Effects on cell and tissue processes:
- N,N-diallyl-5-methoxytryptamine results in decreased androgen metabolic process, in Microsomes, Liver (PMID 26599973)
- [N,N-diallyl-5-methoxytryptamine results in decreased androgen metabolic process] which results in decreased metabolism of Testosterone, in Microsomes, Liver (PMID 26599973)
